Equation: (2E,6E,10E)-geranylgeranyl diphosphate = cattleyene + diphosphate
Left side:
- (2E,6E,10E)-geranylgeranyl diphosphate [2-trans,6-trans,10-trans-geranylgeranyl diphosphate(3−)]: CHEBI:58756; formula C20H33O7P2, charge -3; SMILES CC(C)=CCC/C(C)=C/CC/C(C)=C/CC/C(C)=C/COP(=O)([O-])OP(=O)([O-])[O-]
Right side:
- cattleyene: CHEBI:226390; formula C20H32, charge 0; SMILES C[C@@H]1CCC2=C3C[C@@]4(C)CCC(C)(C)[C@H]4[C@@H]3CC[C@]21C
- diphosphate [diphosphate(3−)]: CHEBI:33019; formula HO7P2, charge -3; SMILES O=P([O-])([O-])OP(=O)([O-])O
Reaction SMILES (left to right): CC(C)=CCC/C(C)=C/CC/C(C)=C/CC/C(C)=C/COP(=O)([O-])OP(=O)([O-])[O-]>>C[C@@H]1CCC2=C3C[C@@]4(C)CCC(C)(C)[C@H]4[C@@H]3CC[C@]21C.O=P([O-])([O-])OP(=O)([O-])O
Status: approved, chemically balanced.

Enzymes curated in Swiss-Prot (1 proteins, 1 organisms):
- Streptantibioticus cattleyicolor (strain ATCC 35852 / DSM 46488 / JCM 4925 / NBRC 14057 / NRRL 8057) (Streptomyces cattleya): SCATT_p16530 (F8JK18; physiological direction left-to-right; experimental; PMID:31034729, PMID:35819825)

Literature: PMID:31034729, PMID:35819825

Enzyme classification: EC 4.2.3.225, cattleyene synthase
Cross-references: MetaCyc RXN-24236
Rhea entry RHEA:78987.
